Reaction: D-cellobiono-1,5-lactone + H2O2 = D-cellobiose + O2
Mass and charge balanced.

The same reaction in each source database:
- KEGG: Cellobiose + Oxygen <=> Cellobiono-1,5-lactone + Hydrogen peroxide
- Rhea: D-cellobiose + O2 = D-cellobiono-1,5-lactone + H2O2
- ModelSEED: O2 + CELB = H2O2 + Cellobiose-1,5-lactone

Names: cellobiose:oxygen 1-oxidoreductase; Cellobiose:oxygen 1-oxidoreductase; R01442; hexose oxidase; cellobiose dehydrogenase (acceptor)
EC numbers: 1.1.3.5 (hexose oxidase); 1.1.99.18 (cellobiose dehydrogenase (acceptor))
Source identifiers: KEGG R01442, Rhea 59316, ModelSEED rxn01050
MetaNetX MNXR147303
